Curated chemical-gene interactions, Comparative Toxicogenomics Database (part 1 of 2)
Organism: Homo sapiens

The compound results in increased expression of mRNA:
- CDKN1A, PTEN (PMID 21801466)
- SLC46A1, SLCO1A2 (PMID 22474172)
- ARG1 (PMID 28576736)
- CDA (PMID 18537153)
- CDKN1B (PMID 12907249)
- CYP24A1 (PMID 16184197)
- CYP3A4 (PMID 16207822)
- TNFSF11 (PMID 17996099)
- TXNIP (PMID 24451003)
- VDR (PMID 36066700)

The compound results in increased expression of protein:
- BCL2, BCL2L1, BECN1, CD14, PIK3C3, RB1 (PMID 18628207)
- IL10 (PMID 17822917)
- IL6 (PMID 21050239)
- SLCO1A2 (PMID 22474172)
- TXNIP (PMID 20713078)
- VDR (PMID 36066700)

The compound results in decreased expression of protein:
- CCNE1, CDKN1A (PMID 12907249)
- NOS2, TNF (PMID 28576736)
- CASP9 (PMID 18628207)
- H2AX (PMID 23363784)
- PTH (PMID 21179201)

The compound results in decreased activity of protein:
- CYP2C9, CYP2D6, CYP3A4 (PMID 18420780)
- CDK2 (PMID 12907249)
- MMP2 (PMID 17024972)

The compound results in decreased expression of mRNA:
- ABCC4 (PMID 19142964)
- CDKN1A (PMID 24451003)
- DNMT1 (PMID 21801466)
- MT-ND4 (PMID 10491287)

The compound results in decreased phosphorylation of protein:
- CDK2 (PMID 12907249)
- RPS6 (PMID 23363784)
- RPS6KB1 (PMID 18628207)

The compound results in increased expression of:
- CDKN2D (PMID 16582618)
- PXN (PMID 9081214)
- VDR (PMID 17024972)

The compound metabolite results in increased expression of:
- CYP2B6, CYP2C9, CYP3A4 (PMID 11991950)

The compound results in decreased expression of:
- MTOR (PMID 18628207)
- VIM (PMID 17024972)

The compound affects the localization of protein:
- RXRA, VDR (PMID 36066700)

The compound results in increased phosphorylation of protein:
- BAD (PMID 18628207)

The compound results in increased secretion of protein:
- BGLAP (PMID 17996099)

The compound results in increased activity of protein:
- CASP3 (PMID 24451003)

The compound affects the expression of protein:
- PARP1 (PMID 18628207)

The compound results in decreased methylation of promoter:
- PTEN (PMID 21801466)

Interactions in context:
- [3,4,5,3',4'-pentachlorobiphenyl co-treated with the compound] results in decreased expression of ATP2B1 mRNA (PMID 31820026)
- [the compound results in increased phosphorylation of BAD protein] inhibits the reaction [BAD protein binds to BCL2L1 protein] (PMID 18628207)
- ABT-737 inhibits the reaction [the compound promotes the reaction [BECN1 protein binds to BCL2L1 protein]] (PMID 18628207)
- BECN1 mutant form inhibits the reaction [the compound results in increased expression of BCL2L1 protein] (PMID 18628207)
- the compound promotes the reaction [BECN1 protein binds to BCL2L1 protein] (PMID 18628207)
- BECN1 mutant form inhibits the reaction [the compound promotes the reaction [PIK3C3 protein binds to BECN1 protein]] (PMID 18628207, 18628207)
- the compound promotes the reaction [PIK3C3 protein binds to BECN1 protein] (PMID 18628207)
- MTOR mutant form promotes the reaction [the compound results in increased expression of BECN1 protein] (PMID 18628207)
- PIK3C3 mutant form inhibits the reaction [the compound promotes the reaction [PIK3C3 protein binds to BECN1 protein]] (PMID 18628207)
- [the compound co-treated with beta-glycerophosphoric acid co-treated with Ascorbic Acid] results in increased expression of BGLAP protein (PMID 17692823)
- [Dexamethasone co-treated with ascorbate-2-phosphate co-treated with beta-glycerophosphoric acid co-treated with the compound] results in increased expression of BMP2 mRNA (PMID 22940495)
- PARG mRNA promotes the reaction [[Dexamethasone co-treated with ascorbate-2-phosphate co-treated with beta-glycerophosphoric acid co-treated with the compound] results in increased expression of BMP2 mRNA] (PMID 22940495)
- [the compound co-treated with TGFB1 protein] results in increased expression of CD14 mRNA (PMID 15988048)
- PML protein mutant form inhibits the reaction [[the compound co-treated with TGFB1 protein] results in increased expression of CD14 mRNA] (PMID 15988048)
- RAF1 mutant form inhibits the reaction [the compound results in increased expression of CD14 protein] (PMID 18628207)
- RARA protein mutant form inhibits the reaction [[the compound co-treated with TGFB1 protein] results in increased expression of CD14 mRNA] (PMID 15988048)
- the compound promotes the reaction [CDKN1B protein binds to CDK2 protein] (PMID 12907249)
- the compound promotes the reaction [fludarabine results in increased expression of CDKN1A mRNA] (PMID 21801466)
- the compound results in increased expression of and results in decreased degradation of CDKN1B protein (PMID 12907249)
- [3,4,5,3',4'-pentachlorobiphenyl co-treated with the compound] results in increased expression of CYP1B1 mRNA (PMID 31820026)
- Arsenic Trioxide inhibits the reaction [the compound results in increased expression of CYP24A1 mRNA] (PMID 16184197)
- CYP3A4 protein results in increased hydroxylation of the compound (PMID 16207822)
- Ketoconazole inhibits the reaction [CYP3A4 protein results in increased hydroxylation of the compound] (PMID 16207822)
- Phenytoin promotes the reaction [CYP3A4 protein results in increased hydroxylation of the compound] (PMID 16207822)
- Troleandomycin inhibits the reaction [CYP3A4 protein results in increased hydroxylation of the compound] (PMID 16207822)
- CYP3A5 protein results in increased hydroxylation of the compound (PMID 16207822)
- the compound promotes the reaction [Cladribine results in decreased expression of DNMT1 mRNA] (PMID 21801466)
- Cladribine promotes the reaction [the compound results in decreased expression of DNMT1 mRNA] (PMID 21801466)
- the compound results in decreased phosphorylation of and results in increased expression of EIF4EBP1 protein (PMID 23363784)
- the compound inhibits the reaction [nickel sulfate results in increased secretion of IFNG protein] (PMID 15663561)
- the compound promotes the reaction [Rosiglitazone results in increased expression of IL10 protein] (PMID 17822917)
- [the compound co-treated with TGFB1 protein] results in increased expression of ITGAM mRNA (PMID 15988048)
- [the compound co-treated with TGFB1 protein] results in increased expression of ITGAX mRNA (PMID 15988048)
- [3,4,5,3',4'-pentachlorobiphenyl co-treated with the compound] results in increased expression of KL mRNA (PMID 31820026)
- the compound promotes the reaction [Fenretinide results in decreased activity of MMP2 protein] (PMID 17024972)
- MTOR results in decreased susceptibility to the compound (PMID 18628207)
- PARG mRNA inhibits the reaction [[Dexamethasone co-treated with ascorbate-2-phosphate co-treated with beta-glycerophosphoric acid co-treated with the compound] results in increased expression of PARP1 protein] (PMID 22940495)
- PARG mRNA inhibits the reaction [[Dexamethasone co-treated with ascorbate-2-phosphate co-treated with beta-glycerophosphoric acid co-treated with the compound] results in increased expression of SPP1 mRNA] (PMID 22940495)
- PARG mRNA promotes the reaction [[Dexamethasone co-treated with ascorbate-2-phosphate co-treated with beta-glycerophosphoric acid co-treated with the compound] results in increased expression of RUNX2 mRNA] (PMID 22940495)
- [Dexamethasone co-treated with ascorbate-2-phosphate co-treated with beta-glycerophosphoric acid co-treated with the compound] results in increased expression of PARP1 protein modified form (PMID 22940495)
- PARP1 mRNA promotes the reaction [[Dexamethasone co-treated with ascorbate-2-phosphate co-treated with beta-glycerophosphoric acid co-treated with the compound] results in increased expression of RUNX2 mRNA] (PMID 22940495)
- the compound promotes the reaction [Cladribine results in increased expression of PTEN mRNA] (PMID 21801466)
- the compound promotes the reaction [Cladribine results in increased methylation of PTEN promoter] (PMID 21801466)
- Cladribine promotes the reaction [the compound results in decreased methylation of PTEN promoter] (PMID 21801466)
- Cladribine promotes the reaction [the compound results in increased expression of PTEN mRNA] (PMID 21801466)
- [the compound co-treated with Calcium] results in decreased expression of PTH protein (PMID 80633)
- RAF1 mutant form inhibits the reaction [the compound results in increased expression of RB1 protein] (PMID 18628207)
- RAF1 results in increased susceptibility to the compound (PMID 18628207)
- the compound promotes the reaction [RARA protein binds to VDR enhancer] (PMID 36066700)
- the compound promotes the reaction [RARA protein binds to VDR promoter] (PMID 36066700)
- [the compound co-treated with beta-glycerophosphoric acid co-treated with Ascorbic Acid] results in increased expression of RUNX2 mRNA (PMID 17692823)
- [Dexamethasone co-treated with ascorbate-2-phosphate co-treated with beta-glycerophosphoric acid co-treated with the compound] results in increased expression of RUNX2 mRNA (PMID 22940495)
- Aflatoxin B1 inhibits the reaction [the compound affects the localization of RXRA protein] (PMID 36066700)
- [the compound co-treated with Tretinoin] promotes the reaction [[VDR protein binds to RXRA protein] which binds to SLCO1A2 promoter] (PMID 22474172)
- the compound inhibits the reaction [RXRA protein binds to VDR promoter] (PMID 36066700)
- the compound promotes the reaction [RXRA protein binds to VDR enhancer] (PMID 36066700)
- [the compound binds to VDR protein] which results in increased expression of SLCO1A2 mRNA (PMID 22474172)
- the compound promotes the reaction [VDR protein binds to SLCO1A2 promoter] (PMID 22474172)
- the compound promotes the reaction [[VDR protein binds to SLCO1A2 promoter] which results in increased expression of SLCO1A2 mRNA] (PMID 22474172, 22474172)
- VDR protein affects the reaction [the compound results in increased expression of SLCO1A2 mRNA] (PMID 22474172)
- [Dexamethasone co-treated with ascorbate-2-phosphate co-treated with beta-glycerophosphoric acid co-treated with the compound] results in increased expression of SP7 mRNA (PMID 22940495)
- [the compound co-treated with beta-glycerophosphoric acid co-treated with Ascorbic Acid] results in increased expression of SPARC protein (PMID 17692823)
- [the compound co-treated with beta-glycerophosphoric acid co-treated with Ascorbic Acid] results in increased expression of SPP1 protein (PMID 17692823)
- [Dexamethasone co-treated with ascorbate-2-phosphate co-treated with beta-glycerophosphoric acid co-treated with the compound] results in increased expression of SPP1 mRNA (PMID 22940495)
- the compound inhibits the reaction [Tamoxifen promotes the reaction [Oleic Acid results in increased expression of SREBF1 mRNA]] (PMID 38191086)
- [the compound co-treated with beta-glycerophosphoric acid co-treated with Ascorbic Acid] results in increased expression of TAFAZZIN mRNA (PMID 17692823)
- [Chondroitin Sulfates co-treated with the compound] results in increased expression of TNFRSF11B mRNA (PMID 17996099)
- [Chondroitin Sulfates co-treated with the compound] results in increased expression of TNFRSF11B protein (PMID 17996099)
- [Chondroitin Sulfates co-treated with Glucosamine co-treated with the compound] results in increased expression of TNFRSF11B mRNA (PMID 17996099)
- [Chondroitin Sulfates co-treated with Glucosamine co-treated with the compound] results in increased expression of TNFRSF11B protein (PMID 17996099)
- [Chondroitin Sulfates co-treated with Glucosamine] inhibits the reaction [the compound results in increased expression of TNFSF11 mRNA] (PMID 17996099)
- Chondroitin Sulfates inhibits the reaction [the compound results in increased expression of TNFSF11 mRNA] (PMID 17996099)
- [3,4,5,3',4'-pentachlorobiphenyl co-treated with the compound] results in increased expression of TRPV5 mRNA (PMID 31820026)
- [3,4,5,3',4'-pentachlorobiphenyl co-treated with the compound] results in decreased expression of TRPV6 mRNA (PMID 31820026)
- Aflatoxin B1 inhibits the reaction [the compound affects the localization of VDR protein] (PMID 36066700)
- Aflatoxin B1 inhibits the reaction [the compound results in increased expression of VDR mRNA] (PMID 36066700)
- Aflatoxin B1 inhibits the reaction [the compound results in increased expression of VDR protein] (PMID 36066700)
- the compound binds to and results in increased activity of VDR protein mutant form (PMID 21397016)
- the compound promotes the reaction [Fenretinide results in increased expression of VDR] (PMID 17024972)
- the compound promotes the reaction [VDR protein binds to VDR enhancer] (PMID 36066700, 36066700)
- the compound promotes the reaction [Fenretinide results in decreased expression of VIM] (PMID 17024972)

Effects on cell and tissue processes:
- ABT-737 inhibits the reaction [the compound results in decreased apoptotic process], in HL-60 Cells (PMID 18628207)
- the compound inhibits the reaction [BECN1 mutant form results in increased apoptotic process], in HL-60 Cells (PMID 18628207)
- the compound results in decreased apoptotic process, in HL-60 Cells (PMID 18628207)
- bafilomycin A1 inhibits the reaction [the compound results in increased autophagy], in HL-60 Cells (PMID 18628207)
- [BECN1 mutant form inhibits the reaction [the compound promotes the reaction [PIK3C3 protein binds to BECN1 protein]]] which results in decreased autophagy, in HL-60 Cells (PMID 18628207)
- the compound results in increased autophagy, in HL-60 Cells (PMID 18628207)
- [the compound results in increased autophagy] promotes the reaction [PIK3C3 protein binds to BECN1 protein], in HL-60 Cells (PMID 18628207)
- [the compound results in increased autophagy] which affects the expression of BECN1 protein, in HL-60 Cells (PMID 18628207)
- [the compound results in increased autophagy] which affects the expression of PIK3C3 protein, in HL-60 Cells (PMID 18628207)
- [PIK3C3 mutant form inhibits the reaction [the compound promotes the reaction [PIK3C3 protein binds to BECN1 protein]]] which results in decreased autophagy, in HL-60 Cells (PMID 18628207)
- the compound results in decreased cell cycle, in HL-60 Cells (PMID 18628207)
- BECN1 mutant form inhibits the reaction [the compound results in increased cell differentiation], in HL-60 Cells (PMID 18628207)
- the compound results in increased cell differentiation, in HL-60 Cells (PMID 18628207, 9081214)
- the compound results in increased cell differentiation, in Keratinocytes, Cell Line (PMID 16342676)
- [the compound results in increased cell differentiation] which results in increased expression of CD14 protein, in HL-60 Cells (PMID 18628207)
- [the compound results in increased cell differentiation] which results in increased expression of PXN, in HL-60 Cells (PMID 9081214)
- RAF1 mutant form inhibits the reaction [[the compound results in increased cell differentiation] which results in increased expression of CD14 protein], in HL-60 Cells (PMID 18628207)
- the compound results in decreased cell population proliferation, in HL-60 Cells (PMID 18628207)
- the compound results in decreased cell population proliferation, in Hep G2 Cells (PMID 24451003)
- the compound results in decreased cell population proliferation, in Hepatocytes, Cell Line, Tumor (PMID 24451003)
- the compound results in increased cell population proliferation, in T-Lymphocytes (PMID 21050239)
- MTOR mutant form promotes the reaction [the compound results in decreased cell population proliferation], in HL-60 Cells (PMID 18628207)
- RAF1 mutant form inhibits the reaction [the compound results in decreased cell population proliferation], in HL-60 Cells (PMID 18628207)
- Sirolimus promotes the reaction [the compound results in decreased cell population proliferation], in HL-60 Cells (PMID 18628207)

Compound: Cholecalciferol (MeSH D002762)
